NrdR regulon
Dorea longicatena DSM 13814, RegPrecise 3

Biological process: Deoxyribonucleotide biosynthesis
Effector: Deoxyribonucleotides
Regulator family: NrdR
Regulator locus tag: DORLON_01175
Regulog: NrdR - Clostridia-3
Regulator type: Transcription factor
Regulation mode: repressor
Size: 2 genes in 2 operons
Method: comparative genomics reconstruction; positions are relative to the first gene's start codon

Regulated operons:
- COG0345. Site: ACATAACAGATTGTTT at -74 (score 3.8). Genes: COG0345 (DORLON_01167): Pyrroline-5-carboxylate reductase (EC 1.5.1.2).
- nrdD. Sites: GCACAATATCTTGTGC at -102 (score 4.6); AAACAATATTTAGTAG at -70 (score 5). Genes: nrdD (DORLON_00953): Ribonucleotide reductase of class III (anaerobic), large subunit (EC 1.17.4.2).
